2-cyano-N-((ethylamino)carbonyl)-2-(methoxyimino)acetamide
Danio rerio, Comparative Toxicogenomics Database, MeSH C025644

Interactions in context:
- [famoxadone co-treated with 2-cyano-N-((ethylamino)carbonyl)-2-(methoxyimino)acetamide] affects the activity of ACHE protein (PMID 31931321)
- [famoxadone co-treated with 2-cyano-N-((ethylamino)carbonyl)-2-(methoxyimino)acetamide] results in decreased expression of ATP2A1 mRNA (PMID 32961491)
- [famoxadone co-treated with 2-cyano-N-((ethylamino)carbonyl)-2-(methoxyimino)acetamide] results in increased expression of BAX mRNA (PMID 31931321)
- [famoxadone co-treated with 2-cyano-N-((ethylamino)carbonyl)-2-(methoxyimino)acetamide] results in decreased expression of BCL2 protein (PMID 31931321)
- [famoxadone co-treated with 2-cyano-N-((ethylamino)carbonyl)-2-(methoxyimino)acetamide] results in decreased expression of BMP4 mRNA (PMID 32961491)
- [famoxadone co-treated with 2-cyano-N-((ethylamino)carbonyl)-2-(methoxyimino)acetamide] results in decreased expression of CACNA1AB mRNA (PMID 32961491)
- [famoxadone co-treated with 2-cyano-N-((ethylamino)carbonyl)-2-(methoxyimino)acetamide] results in increased activity of CAT protein (PMID 31931321, 32961491)
- [famoxadone co-treated with 2-cyano-N-((ethylamino)carbonyl)-2-(methoxyimino)acetamide] results in decreased expression of GATA4 mRNA (PMID 32961491)
- [famoxadone co-treated with 2-cyano-N-((ethylamino)carbonyl)-2-(methoxyimino)acetamide] results in increased expression of IFNG1 mRNA (PMID 31931321)
- [famoxadone co-treated with 2-cyano-N-((ethylamino)carbonyl)-2-(methoxyimino)acetamide] results in increased expression of IL1B mRNA (PMID 31931321)
- [famoxadone co-treated with 2-cyano-N-((ethylamino)carbonyl)-2-(methoxyimino)acetamide] results in increased expression of IL6 mRNA (PMID 31931321)
- [famoxadone co-treated with 2-cyano-N-((ethylamino)carbonyl)-2-(methoxyimino)acetamide] results in decreased expression of KLF2A mRNA (PMID 32961491)
- [famoxadone co-treated with 2-cyano-N-((ethylamino)carbonyl)-2-(methoxyimino)acetamide] results in increased expression of MYD88 mRNA (PMID 31931321)
- [famoxadone co-treated with 2-cyano-N-((ethylamino)carbonyl)-2-(methoxyimino)acetamide] results in decreased expression of MYH6 mRNA (PMID 32961491)
- [famoxadone co-treated with 2-cyano-N-((ethylamino)carbonyl)-2-(methoxyimino)acetamide] results in decreased expression of MYH7 mRNA (PMID 32961491)
- [famoxadone co-treated with 2-cyano-N-((ethylamino)carbonyl)-2-(methoxyimino)acetamide] results in decreased expression of NKX2.5 mRNA (PMID 32961491)
- [famoxadone co-treated with 2-cyano-N-((ethylamino)carbonyl)-2-(methoxyimino)acetamide] results in decreased expression of NOTCH1B mRNA (PMID 32961491)
- [famoxadone co-treated with 2-cyano-N-((ethylamino)carbonyl)-2-(methoxyimino)acetamide] results in decreased expression of NPPA mRNA (PMID 32961491)
- [famoxadone co-treated with 2-cyano-N-((ethylamino)carbonyl)-2-(methoxyimino)acetamide] results in increased expression of RELA mRNA (PMID 31931321)
- [famoxadone co-treated with 2-cyano-N-((ethylamino)carbonyl)-2-(methoxyimino)acetamide] results in increased expression of RELA protein (PMID 31931321)
- [famoxadone co-treated with 2-cyano-N-((ethylamino)carbonyl)-2-(methoxyimino)acetamide] results in decreased expression of TBX20 mRNA (PMID 32961491)
- [famoxadone co-treated with 2-cyano-N-((ethylamino)carbonyl)-2-(methoxyimino)acetamide] results in decreased expression of TBX2B mRNA (PMID 32961491)
- [famoxadone co-treated with 2-cyano-N-((ethylamino)carbonyl)-2-(methoxyimino)acetamide] results in decreased expression of TBX5A mRNA (PMID 32961491)
- [famoxadone co-treated with 2-cyano-N-((ethylamino)carbonyl)-2-(methoxyimino)acetamide] results in increased expression of TLR4AL mRNA (PMID 31931321)
- [famoxadone co-treated with 2-cyano-N-((ethylamino)carbonyl)-2-(methoxyimino)acetamide] results in increased expression of TNFA mRNA (PMID 31931321)
- [famoxadone co-treated with 2-cyano-N-((ethylamino)carbonyl)-2-(methoxyimino)acetamide] results in decreased expression of TNNC1A mRNA (PMID 32961491)
- [famoxadone co-treated with 2-cyano-N-((ethylamino)carbonyl)-2-(methoxyimino)acetamide] results in increased expression of TP53 mRNA (PMID 31931321)
- [famoxadone co-treated with 2-cyano-N-((ethylamino)carbonyl)-2-(methoxyimino)acetamide] results in increased expression of TP53 protein (PMID 31931321)

Effects on cell and tissue processes:
- [famoxadone co-treated with 2-cyano-N-((ethylamino)carbonyl)-2-(methoxyimino)acetamide] affects apoptotic process, in Embryo, Nonmammalian, Hematopoietic System (PMID 31931321)
- [famoxadone co-treated with 2-cyano-N-((ethylamino)carbonyl)-2-(methoxyimino)acetamide] results in decreased atrioventricular canal development, in Embryo, Nonmammalian, Heart (PMID 32961491)
- [famoxadone co-treated with 2-cyano-N-((ethylamino)carbonyl)-2-(methoxyimino)acetamide] affects embryo development, in Embryo, Nonmammalian, Heart (PMID 31931321)
- [famoxadone co-treated with 2-cyano-N-((ethylamino)carbonyl)-2-(methoxyimino)acetamide] results in decreased hatching, in Embryo, Nonmammalian (PMID 32961491)
- 2-cyano-N-((ethylamino)carbonyl)-2-(methoxyimino)acetamide results in decreased heart morphogenesis, in Embryo, Nonmammalian, Heart (PMID 32961491)
- [famoxadone co-treated with 2-cyano-N-((ethylamino)carbonyl)-2-(methoxyimino)acetamide] results in decreased heart morphogenesis, in Embryo, Nonmammalian, Heart (PMID 32961491)
- [famoxadone co-treated with 2-cyano-N-((ethylamino)carbonyl)-2-(methoxyimino)acetamide] affects lipid catabolic process, in Embryo, Nonmammalian (PMID 31931321)
- [[famoxadone co-treated with 2-cyano-N-((ethylamino)carbonyl)-2-(methoxyimino)acetamide] affects lipid catabolic process] which results in increased abundance of Malondialdehyde, in Embryo, Nonmammalian (PMID 31931321)
- [famoxadone co-treated with 2-cyano-N-((ethylamino)carbonyl)-2-(methoxyimino)acetamide] results in increased lipid oxidation, in Embryo, Nonmammalian (PMID 32961491)
- [[famoxadone co-treated with 2-cyano-N-((ethylamino)carbonyl)-2-(methoxyimino)acetamide] results in increased lipid oxidation] which results in increased abundance of Malondialdehyde, in Embryo, Nonmammalian (PMID 32961491)
- [famoxadone co-treated with 2-cyano-N-((ethylamino)carbonyl)-2-(methoxyimino)acetamide] affects macrophage homeostasis, in Embryo, Nonmammalian, Head (PMID 31931321)
- [famoxadone co-treated with 2-cyano-N-((ethylamino)carbonyl)-2-(methoxyimino)acetamide] results in increased negative regulation of ATPase-coupled calcium transmembrane transporter activity, in Embryo, Nonmammalian (PMID 32961491)
- [famoxadone co-treated with 2-cyano-N-((ethylamino)carbonyl)-2-(methoxyimino)acetamide] results in increased negative regulation of cardiac muscle cell proliferation, in Embryo, Nonmammalian, Heart (PMID 32961491)
- [famoxadone co-treated with 2-cyano-N-((ethylamino)carbonyl)-2-(methoxyimino)acetamide] results in increased negative regulation of cardiac muscle contraction, in Embryo, Nonmammalian, Heart (PMID 32961491)
- [famoxadone co-treated with 2-cyano-N-((ethylamino)carbonyl)-2-(methoxyimino)acetamide] results in increased negative regulation of heart rate, in Embryo, Nonmammalian, Heart (PMID 32961491)
- [famoxadone co-treated with 2-cyano-N-((ethylamino)carbonyl)-2-(methoxyimino)acetamide] results in increased negative regulation of multicellular organism growth, in Embryo, Nonmammalian (PMID 32961491)
- [famoxadone co-treated with 2-cyano-N-((ethylamino)carbonyl)-2-(methoxyimino)acetamide] results in increased negative regulation of P-type sodium:potassium-exchanging transporter activity, in Embryo, Nonmammalian (PMID 32961491)
- [famoxadone co-treated with 2-cyano-N-((ethylamino)carbonyl)-2-(methoxyimino)acetamide] results in increased negative regulation of superoxide dismutase activity, in Embryo, Nonmammalian (PMID 32961491)
- [famoxadone co-treated with 2-cyano-N-((ethylamino)carbonyl)-2-(methoxyimino)acetamide] results in decreased neutrophil aggregation, in Embryo, Nonmammalian, Tail (PMID 31931321)
- [famoxadone co-treated with 2-cyano-N-((ethylamino)carbonyl)-2-(methoxyimino)acetamide] affects neutrophil homeostasis, in Embryo, Nonmammalian, Tail (PMID 31931321)
- [famoxadone co-treated with 2-cyano-N-((ethylamino)carbonyl)-2-(methoxyimino)acetamide] results in decreased neutrophil migration, in Embryo, Nonmammalian, Tail (PMID 31931321)
- [famoxadone co-treated with 2-cyano-N-((ethylamino)carbonyl)-2-(methoxyimino)acetamide] results in increased positive regulation of reactive oxygen species biosynthetic process, in Embryo, Nonmammalian (PMID 32961491)
- [famoxadone co-treated with 2-cyano-N-((ethylamino)carbonyl)-2-(methoxyimino)acetamide] affects reactive oxygen species metabolic process, in Embryo, Nonmammalian (PMID 31931321)
- [[famoxadone co-treated with 2-cyano-N-((ethylamino)carbonyl)-2-(methoxyimino)acetamide] affects reactive oxygen species metabolic process] which results in increased abundance of Reactive Oxygen Species, in Embryo, Nonmammalian (PMID 31931321)
- [famoxadone co-treated with 2-cyano-N-((ethylamino)carbonyl)-2-(methoxyimino)acetamide] affects regulation of heart rate, in Embryo, Nonmammalian, Heart (PMID 31931321)
- [famoxadone co-treated with 2-cyano-N-((ethylamino)carbonyl)-2-(methoxyimino)acetamide] affects regulation of heart rate, in Embryo, Nonmammalian, Thymus Gland (PMID 31931321)
- [famoxadone co-treated with 2-cyano-N-((ethylamino)carbonyl)-2-(methoxyimino)acetamide] results in increased superoxide dismutase activity, in Embryo, Nonmammalian (PMID 31931321)
- [famoxadone co-treated with 2-cyano-N-((ethylamino)carbonyl)-2-(methoxyimino)acetamide] affects swimming behavior, in Embryo, Nonmammalian (PMID 31931321)
